Causal activity model. Organism: Homo sapiens.

1. GTPase activator activity, enabled by TBCC [direct assay: PMID 11847227]

Gene products: TBCC

Model: TBCC Hsap PMID:11847227